NOD pathway
Organism: Bos taurus. WikiPathways WP3147.
This pathway was inferred from Homo sapiens pathway WP1433 with a 80.0% conversion rate.
Classified as: NOD-like receptor signaling pathway

The NOD (nucleotide-binding oligomerization domain) proteins NOD1 and NOD2 have important roles in innate immunity as sensors of microbial components derived from bacterial peptidoglycan. The importance of these molecules is underscored by the fact that mutations in the gene that encodes NOD2 occur in a subpopulation of patients with Crohn's disease, and NOD1 has also been shown to participate in host defence against infection with Helicobacter pylori.

Interactions:
- AAMP -- NOD2
- NOD2 -- ERBB2IP (ERBIN)
- NOD2 -- NLRP12
- NOD2 -- RIPK2
- NOD2 -- NLRP1
- NOD2 -- NLRP3
- NOD2 -- NLRC4
- RIPK2 -- XIAP
- RIPK2 -- PYCARD
- XIAP -- NOD2
- XIAP -- NOD1
- NOD1 -- COPS6
- NOD1 -- RIPK2
- NOD1 -- NLRC4
- COPS6 -- NOD2
- NLRC4 -- NAIP
- NLRC4 -- NLRP3
- NLRC4 -- PYCARD
- NLRC4 -- MEFV
- NLRC4 -- CASP1
- NLRP3 -- PYCARD
- PYCARD -- AIM2
- PYCARD -- CASP1
- CASP1 leads to IL1B
- CASP1 leads to IL18
- CASP1 -- CASP7
- CASP7 -- Restriction of L. pneumophila infection
- MEFV -- NLRP2 (NLRP7)
- MEFV -- NLRP3
- MEFV -- BIKBA (NFKBIA)
- NLRP2 (NLRP7) -- CHUK
- NLRP2 (NLRP7) -- IKBKG
- NLRP2 (NLRP7) -- IKBKB
- NLRP2 (NLRP7) -- PYCARD
- NLRP2 (NLRP7) -- CARD8
- CHUK -- IKBKB
- CHUK -- BIKBA (NFKBIA)
- IKBKB -- IKBKG
- IKBKB -- BIKBA (NFKBIA)
- IKBKG -- BIKBA (NFKBIA)
- BIKBA (NFKBIA) leads to [Nf-kappa B signaling] (dashed line)
- CARD8 -- IKBKG
- CARD8 -- NLRP3
- CARD8 -- PYCARD
- CARD8 -- CARD8
- CARD8 -- CASP1
- NLRP1 -- NLRC4
- DUOX2 -- NOD2
- CASP8 leads to COPS6
- CASP8 -- NOD1
- RAC1 -- NOD2
- Cleaves leads to COPS6
- CASP9 -- NOD1
- NDUFA13 -- NOD2
- ACAP1 inhibits NOD2
- ACAP1 inhibits NOD1
- PRDM1 leads to NLRP12 (downregulates)
- CARD6 -- NOD1
- CARD6 -- RIPK2
- CARD6 -- NLRP1
- CARD6 -- CARD8
- CARD9 -- NOD2
- CARD9 -- RIPK2
- HSP90AA1 -- NOD1
- HSP90AA1 -- SUGT1
- HSP90AA1 -- NLRP3
- SUGT1 -- NOD2
- SUGT1 -- NOD1
- SUGT1 -- NLRP4
- SUGT1 -- NLRP12
- SUGT1 -- NLRP2 (NLRP7)
- SUGT1 -- NLRP1
- SUGT1 -- NLRP3
- SUGT1 -- NLRC4
- NLRP4 -- NLRC4
- NLRP10 -- CASP1
- NLRP10 -- IL1B
- NLRP7 -- CASP1
- RELA leads to CARD8
- RELA -- BIKBA (NFKBIA)
- RELA -- MEFV
- CASP13 (CASP4) -- PYCARD
- CASP13 (CASP4) leads to IL18

Genes and proteins (38): CASP1, NLRP1, ACAP1, XIAP, ERBIN, NOD2, AAMP, CARD9, NLRP10, RELA, NLRP7, CARD6, CASP7, RIPK2, CASP8, IKBKG, NLRP12, IL1B, NLRP3, CASP9, SUGT1, IL18, NDUFA13, AIM2, DUOX2, NAIP, PRDM1, IKBKB, NLRC4, NFKBIA, PYCARD, CASP4, COPS6, NOD1, HSP90AA1, RAC1, MEFV, CHUK

Linked pathways: Nf-kappa B signaling
Diagram labels: Muramyl Dipeptide e.g. Bacillus anthracis; Meso-DAP; downregulates; Muramyl Dipeptide & ATP induce Oligomerization; Nigericin, Maitotoxin, Aerolysin (pore forming toxins) Asbestos, Silica Gram +ve L. monocytogenes S. aureus, M. marinum, ATP; Activated by Flagellin from L. pneumophila, S. typhimurium, Shigella flexneri, or P. aeruginosa; Upregulates; Inflammasome; Stimulant; cleaves
References:
- Strober W et al. (2006) Signalling pathways and molecular interactions of NOD1 and NOD2. Nat Rev Immunol. PMID 16493424